Curated chemical-gene interactions, Comparative Toxicogenomics Database
Organism: Canis lupus familiaris

The compound results in increased expression of mRNA:
- IL1B, IL6, TNF (PMID 32899721)
- HSD11B1 (PMID 21798686)

The compound results in increased phosphorylation of protein:
- RELA (PMID 32899721)

Interactions in context:
- HSP70 protein affects the reaction [arsenite inhibits the reaction [the compound results in increased expression of IL1B mRNA]] (PMID 32899721)
- HSP70 protein affects the reaction [arsenite inhibits the reaction [the compound results in increased expression of IL6 mRNA]] (PMID 32899721)
- HSP70 protein affects the reaction [arsenite inhibits the reaction [the compound results in increased expression of TNF mRNA]] (PMID 32899721)
- HSP70 protein affects the reaction [arsenite inhibits the reaction [the compound results in increased phosphorylation of RELA protein]] (PMID 32899721)
- arsenite affects the reaction [the compound results in increased expression of IL1B mRNA] (PMID 32899721)
- arsenite inhibits the reaction [the compound results in increased expression of IL6 mRNA] (PMID 32899721)
- arsenite inhibits the reaction [the compound results in increased phosphorylation of RELA protein] (PMID 32899721)
- arsenite inhibits the reaction [the compound results in increased expression of TNF mRNA] (PMID 32899721)

Compound: Lipopolysaccharides (MeSH D008070)
